# Amino sugar and nucleotide sugar metabolism (PW002413)

Organism: Saccharomyces cerevisiae S288C
Source: YMDB

## Reactions of these enzymes among the pathway's metabolites
1. Adenosine triphosphate + D-Galactose => ADP + hydron + Galactose 1-phosphate; enzyme: Galactokinase (GAL1)
2. Uridine triphosphate + Galactose 1-phosphate + hydron <=> Pyrophosphate + UDP-D-galactose; enzyme: Galactose-1-phosphate uridylyltransferase (GAL7)
3. UDP-D-galactose <=> Uridine diphosphate glucose; enzyme: Bifunctional protein GAL10 (GAL10)
4. Galactose 1-phosphate + Uridine diphosphate glucose => Glucose 1-phosphate + UDP-D-galactose; enzyme: Galactose-1-phosphate uridylyltransferase (GAL7)
5. UDP-D-galactose + Glucose 1-phosphate <=> Uridine diphosphate glucose + Galactose 1-phosphate; enzyme: Galactose-1-phosphate uridylyltransferase (GAL7)
6. Uridine diphosphate glucose => UDP-D-galactose; enzyme: Bifunctional protein GAL10 (GAL10)
7. Glucose 1-phosphate => Glucose 6-phosphate; enzyme: Phosphoglucomutase-2 (PGM2), Phosphoglucomutase-1 (PGM1)
8. Glucose 1-phosphate + Uridine triphosphate => Uridine diphosphate glucose + Pyrophosphate; enzyme: Probable UTP--glucose-1-phosphate uridylyltransferase (P38709), UTP--glucose-1-phosphate uridylyltransferase (UGP1)
9. Glucose 1-phosphate + Uridine triphosphate + hydron => Uridine diphosphate glucose + Uridine 5'-diphosphate; enzyme: UTP--glucose-1-phosphate uridylyltransferase (UGP1)
10. Adenosine triphosphate + D-Galactose => Adenosine diphosphate + Hydrogen Ion + Galactose 1-phosphate; enzyme: Galactokinase (GAL1)
11. alpha-D-glucosamine 1-phosphate <=> Glucosamine 6-phosphate; enzyme: Phosphoacetylglucosamine mutase (PCM1)
12. Glucosamine 6-phosphate + Acetyl-CoA => Coenzyme A + hydron + N-acetyl-D-glucosamine 6-phosphate; enzyme: Glucosamine 6-phosphate N-acetyltransferase (GNA1)
13. N-acetyl-D-glucosamine 6-phosphate <=> N-acetyl-alpha-D-glucosamine 1-phosphate; enzyme: Phosphoacetylglucosamine mutase (PCM1)
14. Uridine triphosphate + N-acetyl-alpha-D-glucosamine 1-phosphate + hydron <=> Pyrophosphate + Uridine diphosphate-N-acetylglucosamine; enzyme: UDP-N-acetylglucosamine pyrophosphorylase (QRI1)
15. Uridine diphosphate-N-acetylglucosamine => chitin + Uridine 5'-diphosphate + hydron; enzyme: Chitin synthase 2 (CHS2), Chitin synthase 3 (CHS3), Chitin synthase 1 (CHS1)
16. Uridine diphosphate-N-acetylglucosamine + Chitin => Uridine 5'-diphosphate + Chitin; enzyme: Chitin synthase 2 (CHS2), Chitin synthase 3 (CHS3), Chitin synthase 1 (CHS1)
17. N-acetyl-D-glucosamine 6-phosphate => N-Acetyl-glucosamine 1-phosphate; enzyme: Phosphoacetylglucosamine mutase (PCM1)
18. N-Acetyl-glucosamine 1-phosphate + Uridine triphosphate + hydron => Pyrophosphate + Uridine diphosphate-N-acetylglucosamine; enzyme: UDP-N-acetylglucosamine pyrophosphorylase (QRI1)
19. D-Mannose + Adenosine triphosphate => hydron + ADP + Mannose 6-phosphate; enzyme: Hexokinase-2 (HXK2), Putative hexokinase YLR446W (NGK1), Hexokinase-1 (HXK1), Glucokinase-1 (GLK1)
20. Mannose 6-phosphate => D-Mannose 1-phosphate; enzyme: Phosphomannomutase (SEC53)
21. D-Mannose 1-phosphate + GTP + hydron => Pyrophosphate + Guanosine diphosphate mannose; enzyme: Mannose-1-phosphate guanyltransferase (MPG1)
22. D-Mannose 1-phosphate <=> D-mannose 6-phosphate; enzyme: Phosphomannomutase (SEC53)
23. Adenosine triphosphate + D-Fructose => Fructose 6-phosphate + hydron + ADP; enzyme: Hexokinase-2 (HXK2), Hexokinase-1 (HXK1)
24. Fructose 6-phosphate => Beta-D-Glucose 6-phosphate; enzyme: Glucose-6-phosphate isomerase (PGI1)
25. Beta-D-Glucose 6-phosphate <=> Glucose 1-phosphate; enzyme: Phosphoglucomutase-2 (PGM2), Phosphoglucomutase-1 (PGM1)
26. Beta-D-Glucose 6-phosphate <=> Fructose 6-phosphate; enzyme: Glucose-6-phosphate isomerase (PGI1)
27. Fructose 6-phosphate <=> Glucose 6-phosphate; enzyme: Glucose-6-phosphate isomerase (PGI1)
28. Adenosine triphosphate + D-Mannose => D-mannose 6-phosphate + hydron + ADP; enzyme: Hexokinase-2 (HXK2), Hexokinase-1 (HXK1)
29. D-Mannose + Adenosine triphosphate => Hydrogen Ion + Adenosine diphosphate + Mannose 6-phosphate; enzyme: Hexokinase-2 (HXK2), Putative hexokinase YLR446W (NGK1), Hexokinase-1 (HXK1), Putative glucokinase-2 (EMI2), Glucokinase-1 (GLK1)
30. D-Fructose + Adenosine triphosphate => Beta-D-Fructose 6-phosphate + Adenosine triphosphate + hydron; enzyme: Hexokinase-2 (HXK2), Hexokinase-1 (HXK1)
31. Beta-D-Fructose 6-phosphate <=> Glucose 6-phosphate; enzyme: Glucose-6-phosphate isomerase (PGI1)
32. Adenosine triphosphate + D-Fructose => ADP + Beta-D-Fructose 6-phosphate; enzyme: Hexokinase-2 (HXK2), Putative hexokinase YLR446W (NGK1), Hexokinase-1 (HXK1), Putative glucokinase-2 (EMI2), Glucokinase-1 (GLK1)
33. D-Glucose + Adenosine triphosphate => Glucose 6-phosphate + ADP; enzyme: Putative glucokinase-2 (EMI2)
34. Alpha-D-Glucose + Adenosine triphosphate => Glucose 6-phosphate + ADP; enzyme: Putative glucokinase-2 (EMI2)
35. D-Glucose + Adenosine triphosphate => Glucose 6-phosphate + Adenosine diphosphate; enzyme: Putative glucokinase-2 (EMI2)
36. Adenosine triphosphate + Beta-D-Glucose => ADP + Beta-D-Glucose 6-phosphate; enzyme: Putative glucokinase-2 (EMI2)
37. Adenosine triphosphate + D-Glucose => Beta-D-Glucose 6-phosphate + hydron + ADP; enzyme: Glucokinase-1 (GLK1)

## Proteins
Putative glucosamine--fructose-6-phosphate aminotransferase [isomerizing] (YMR084W, A2P2R3); Glucosamine--fructose-6-phosphate aminotransferase [isomerizing] (GFA1, YKL104C, P14742); Galactokinase (GAL1, YBR020W, P04385); Galactose-1-phosphate uridylyltransferase (GAL7, YBR018C, P08431); UDP-N-acetylglucosamine pyrophosphorylase (QRI1, YDL103C, P43123); Phosphoacetylglucosamine mutase (PCM1, YEL058W, P38628); Glucosamine 6-phosphate N-acetyltransferase (GNA1, YFL017C, P43577); Chitin deacetylase 1 (CDA1, YLR307W, Q06702); Chitin deacetylase 2 (CDA2, YLR308W, Q06703); Phosphoglucomutase-2 (PGM2, YMR105C, P37012); Phosphoglucomutase-1 (PGM1, YKL127W, P33401); Hexokinase-2 (HXK2, YGL253W, P04807); Putative hexokinase YLR446W (NGK1, YLR446W, Q06204); Hexokinase-1 (HXK1, YFR053C, P04806); Mannose-6-phosphate isomerase (PMI40, YER003C, P29952); Glucose-6-phosphate isomerase (PGI1, YBR196C, P12709); Putative glucokinase-2 (EMI2, YDR516C, Q04409); Glucokinase-1 (GLK1, YCL040W, P17709); NADH-cytochrome b5 reductase 2 (MCR1, YKL150W, P36060); Bifunctional protein GAL10 (GAL10, YBR019C, P04397); Mannose-1-phosphate guanyltransferase (MPG1, YDL055C, P41940); Probable UTP--glucose-1-phosphate uridylyltransferase (YHL012W, P38709); UTP--glucose-1-phosphate uridylyltransferase (UGP1, YKL035W, P32861); Phosphomannomutase (SEC53, YFL045C, P07283); Phosphoglucomutase YMR278W (PRM15, YMR278W, Q03262); Chitin synthase 2 (CHS2, YBR038W, P14180); Chitin synthase 3 (CHS3, YBR023C, P29465); Chitin synthase 1 (CHS1, YNL192W, P08004); NADH-cytochrome b5 reductase 1 (CBR1, YIL043C, P38626)

## Metabolites
L-Glutamine; Galactose 1-phosphate; N-Acetyl-glucosamine 1-phosphate; Glucosamine 6-phosphate; Coenzyme A; D-Galactose; Fructose 6-phosphate; Adenosine triphosphate; Beta-D-Glucose; Guanosine diphosphate mannose; Uridine diphosphate glucose; Pyrophosphate; Mannose 6-phosphate; L-Glutamic acid; Alpha-D-Glucose; Uridine diphosphate-N-acetylglucosamine; D-Glucose; Glucose 1-phosphate; 2-deoxy-D-glucose; Uridine 5'-diphosphate; Beta-D-Glucose 6-phosphate; Acetyl-CoA; Uridine triphosphate; D-Mannose 1-phosphate; UDP-D-glucose; GTP; D-Fructose; aldehydo-D-galacturonate; UDP-D-galactose; N-acetyl-D-glucosamine 6-phosphate; N-acetyl-alpha-D-glucosamine 1-phosphate; alpha-D-glucosamine 1-phosphate; aldehydo-D-Xylose; Galactose; udp-galactose; alpha-D-mannose 1-phosphate; Alpha-D-Mannose; hydron; L-Arabinose; D-Mannose; Pectin; ADP; Glucose 6-phosphate; D-mannose 6-phosphate; alpha-D-glucose 1-phosphate; Chitin; Beta-D-Fructose 6-phosphate